MESP2 (mesoderm posterior bHLH transcription factor 2)
Homo sapiens, CollecTRI

Content: signed transcription factor to target gene interactions collected from curated and text-mined resources

Activated targets (1):
- EPHA4 (EPH receptor A4): ExTRI, NTNU curated; PMID 16728472

Repressed targets (3):
- NOTCH1 (notch receptor 1): GEREDB; PMID 12900443, 15902259, 17306789
- DLL1 (delta like canonical Notch ligand 1): GEREDB; PMID 10932180
- UNCX (UNC homeobox): GEREDB; PMID 16728472

Targets with no sign in the literature, counted as activated by default (4):
- LFNG (LFNG O-fucosylpeptide 3-beta-N-acetylglucosaminyltransferase): ExTRI; PMID 15902259
- PAX3 (paired box 3): GEREDB; PMID 17477400
- PCDH8 (protocadherin 8): GEREDB; PMID 12591245
- RIPPLY2 (ripply transcriptional repressor 2): ExTRI; PMID 17360776
